Pathway figure: Classical examples of the RAS-MAPK pathway guiding cell differentiation in model organisms
Paper: The impact of RAS on cell differentiation in health and disease. Carla Jane Duval, et al. Biochem J. 2025 Nov 19;482(22). PMC12751050, F1
Text mining of the figure suggests these Homo sapiens genes: SPRED1, NF1, EGF

Caption: (A) The classical topology of the RAS-MAPK pathway was established in genetic experiments and biochemical interaction studies. The pathway is highly conserved throughout evolution and widely employed during organismal development. (B) Example of an EGF gradient (i.e. a morphogen gradient) driven RAS-MAPK-dependent gene expression program, which is only activated above a threshold leading to cells adopting distinct vulval fates. In C. elegans, the patterning of vulval precursor cell (VPC) fates is to a significant extent directed by EGF (LIN-3) signaling through the RAS-MAPK pathway, where the single RAS ortholog LET-60 is essential for inducing vulval development [3]. During larval development, the so-called anchor cell releases EGF, forming a concentration gradient that determines VPC fates. The cell closest to the anchor cell adopts the central vulval fate, while neighboring cells adopt lateral vulval cell fates, and the farthest cells become non-vulval, hypodermal cells due to minimal EGF exposure [4]. (C) Example of cell–cell contact and morphogen-mediated cell differentiation. In D. melanogaster, the RAS-MAPK pathway is crucial for compound eye development [5]. Within each of the 800 identical compound eye units, the photoreceptor cell R8 is blue/green-sensitive and the adjacent R7 cell is UV-sensitive. The specification of R7 depends on RAS signaling, which is triggered by activation of the receptor tyrosine kinase Sev on the R7 surface by the ligand Boss, expressed on the already differentiated R8 cell. The R8 cell recruits sequentially all surrounding cells and, by secreting the EGFR ligand Spitz (gray arrows), promotes their differentiation into photoreceptor cells
